Pathway figure: Proposed model of dopamine dysregulation in the nigrostriatal pathway in schizophrenia
Paper: Putative presynaptic dopamine dysregulation in schizophrenia is supported by molecular evidence from post-mortem human midbrain. T D Purves-Tyson, et al. Transl Psychiatry. 2017 Jan;7(1):e1003. PMC5545725, F4
Text mining of the figure suggests these Homo sapiens genes: TH, DRD2, COMT, MAOA

Caption: Proposed model of dopamine dysregulation in the nigrostriatal pathway in schizophrenia. Gene expression of multiple DA-regulating molecules (red box) involved in autoreception (DRD2), transport (DAT and VMAT) and catabolism (MAO) are changed in the substantia nigra in schizophrenia, and together may contribute to DA dysregulation at the level of the DA cell bodies and/or at the DA terminals in the striatum. DA is synthesised from tyrosine (tyr) by TH and AADC, but these do not appear to be changed in level. MAO and COMT breakdown DA to metabolites, DOPAC and HVA and MAO mRNA is increased. DAT removes DA from the synaptic cleft and is reduced at the mRNA level but not at the protein level in the midbrain. VMAT packages DA into vesicles and is reduced at the mRNA level. DRD2 (blue triangle) autoreception inhibits DA firing, DA synthesis and DA release, and we found a significant decrease in DRD2S mRNA. DRD3 mRNA was unchanged. DA activation of DRD2 (blue triangle) on the postsynaptic neuron inhibits AC leading to disinhibition of the inhibitory medium spiny neurons. Increased DRD2 expression in the striatum in schizophrenia would further contribute to DA dysregulation. AADC, aromatic acid decarboxylase; AC, adenylate cyclase; COMT, catechol-O-methyl transferase; DA, dopamine; DRD, dopamine receptor D; MAO, monoamine oxidase; TH, tyrosine hydroxylase; VMAT2, vesicular monoamine transporter 2.
